IGF2
Organism: Homo sapiens
Identifier: P01344
Protein name: Insulin-like growth factor 2

Regulation collected from pathway and interaction resources:
- IGF2R (Cation-independent mannose-6-phosphate receptor) activates or inhibits IGF2 [ACSN, DIP, DOMINO, HINT, HPMR, HPRD, Lit-BM-17, SPIKE; PMID 11502794, 17850746, 18046459, 23197533, 2852162, 2964083, 7797478, 9722981, 20980691, 11237532, 15003992, 17145802, 17600088, 1966041, 23331499, 24668028, 26192618, 27548915]
- IGFBP3 (Insulin-like growth factor-binding protein 3) inhibits IGF2 [BioGRID, CellChatDB-cofactors, DIP, HINT, HPRD; PMID 11749962, 22578544, 10407151, 11600567, 9446566, 9497324]
- IGFBP4 (Insulin-like growth factor-binding protein 4) inhibits IGF2 [CellChatDB-cofactors, HINT, HPRD, SPIKE, Wang; PMID 10407151, 33961781, 37398436, 9722589, 16189514]
- IGFBP1 (Insulin-like growth factor-binding protein 1) inhibits IGF2 [BioGRID, CellChatDB-cofactors, DIP, HINT, HPRD; PMID 10810289, 22578544, 10407151, 33961781]
- IGFBP5 (Insulin-like growth factor-binding protein 5) inhibits IGF2 [CellChatDB-cofactors, HINT, HPRD, SPIKE; PMID 10407151, 33961781, 9497324, 16189514]
- IGFBP6 (Insulin-like growth factor-binding protein 6) inhibits IGF2 [CellChatDB-cofactors, HINT, HPRD, SPIKE; PMID 10407151, 33961781, 7683646, 16713569]
- IGF1R (Insulin-like growth factor 1 receptor) acts on IGF2 [CellCall, HINT, HPRD, PhosphoPoint; PMID 32459985, 33961781, 9972281]
- IGFBP2 (Insulin-like growth factor-binding protein 2) inhibits IGF2 [CellChatDB-cofactors, HPRD; PMID 1714916, 2465304, 8781553]
- INSR (Insulin receptor) acts on IGF2 [CellCall, HINT, HPRD, PhosphoPoint; PMID 33961781, 38521788, 9722981]
- ARNT+HIF1A complex activates IGF2 [SPIKE; PMID 14517667]
- EGR1 (Early growth response protein 1) activates IGF2 [SPIKE; PMID 12384981]
- GPC3 (Glypican-3) activates IGF2 [HPRD, KEGG; PMID 8589713]
- LIN28A (Protein lin-28 homolog A) activates IGF2 [SIGNOR; PMID 17473174]
- Signalling regulators without a cited paper, each inhibits IGF2: IFNG, IGF2BP3, PIK3R3, PTEN [Wang]
- Signalling regulators without a cited paper, each activates IGF2: RBM39, SSX1 [Wang]
- CTCF (Transcriptional repressor CTCF) represses transcription of IGF2 [DoRothEA-A, ENCODE-proximal, ExTRI, GEREDB, HTRI, HTRIdb, PAZAR, TRRUST, DoRothEA confidence A; PMID 12960026, 15143173, 18458536, 20639793, 20838620, 20966046, 21536749, 21812971, 23962719, 24725430]
- WT1 (Wilms tumor protein) represses transcription of IGF2 [DoRothEA-A, ExTRI, HOCOMOCO, HTRI, HTRIdb, NTNU.Curated, RegNetwork, TRED, TRRUST, DoRothEA confidence A; PMID 10606246, 1323141, 7535092, 7553624, 7862533, 8119964, 8196623, 8634146, 9460996, 9927198]
- PLAG1 (Zinc finger protein PLAG1) induces transcription of IGF2 [ExTRI, GEREDB, GOA, SIGNOR, TRRUST, DoRothEA confidence D; PMID 10646861, 11284386, 11888928, 14695992, 14712223, 16108035, 16207715, 23023303]
- SP1 (Transcription factor Sp1) induces transcription of IGF2 [DoRothEA-A, ExTRI, HTRI, HTRIdb, JASPAR, TRRUST, DoRothEA confidence A; PMID 10606246, 11165040, 11327698, 11336542, 12804776, 8405433, 9610618, 9620554]
- EGR1 (Early growth response protein 1) induces transcription of IGF2 [DoRothEA-A, ExTRI, HTRI, HTRIdb, JASPAR, PAZAR, RegNetwork, TFactS, TRED, TRRUST, DoRothEA confidence A; PMID 10606246, 11336542, 14517213, 8276819, 8634146, 9610618]
- CEBPB (CCAAT/enhancer-binding protein beta) induces transcription of IGF2 [ExTRI, GEREDB, RegNetwork, TFactS, TRED, DoRothEA confidence A; PMID 11165040, 20228168, 21777668, 7659086]
- EGR2 (E3 SUMO-protein ligase EGR2) induces transcription of IGF2 [DoRothEA-A, ExTRI, GEREDB, HTRI, HTRIdb, JASPAR, TRRUST, DoRothEA confidence A; PMID 14699164, 9610618]
- FOSB+JUN complex induces transcription of IGF2 [ExTRI, TFactS; PMID 15047180, 8493103]
- FOSB+JUNB complex induces transcription of IGF2 [ExTRI, TFactS; PMID 15047180, 8493103]
- FOSB+JUND complex induces transcription of IGF2 [ExTRI, TFactS; PMID 15047180, 8493103]
- FOSL1+JUN complex induces transcription of IGF2 [ExTRI, TFactS; PMID 15047180, 8493103]
- FOSL1+JUNB complex induces transcription of IGF2 [ExTRI, TFactS; PMID 15047180, 8493103]
- FOSL1+JUND complex induces transcription of IGF2 [ExTRI, TFactS; PMID 15047180, 8493103]
- FOSL2+JUN complex induces transcription of IGF2 [ExTRI, TFactS; PMID 15047180, 8493103]
- FOSL2+JUNB complex induces transcription of IGF2 [ExTRI, TFactS; PMID 15047180, 8493103]
- FOSL2+JUND complex induces transcription of IGF2 [ExTRI, TFactS; PMID 15047180, 8493103]
- FOS+JUN complex induces transcription of IGF2 [ExTRI, TFactS; PMID 15047180, 8493103]
- FOS+JUNB complex induces transcription of IGF2 [ExTRI, TFactS; PMID 15047180, 8493103]
- FOS+JUND complex induces transcription of IGF2 [ExTRI, TFactS; PMID 15047180, 8493103]
- JUN complex induces transcription of IGF2 [ExTRI, TFactS; PMID 15047180, 8493103]
- JUNB complex induces transcription of IGF2 [ExTRI, TFactS; PMID 15047180, 8493103]
- JUNB+JUND complex induces transcription of IGF2 [ExTRI, TFactS; PMID 15047180, 8493103]
- JUND complex induces transcription of IGF2 [ExTRI, TFactS; PMID 15047180, 8493103]
- JUN+JUNB complex induces transcription of IGF2 [ExTRI, TFactS; PMID 15047180, 8493103]
- JUN+JUND complex induces transcription of IGF2 [ExTRI, TFactS; PMID 15047180, 8493103]
- ASCL1 (Achaete-scute homolog 1) represses transcription of IGF2 [TRRUST, DoRothEA confidence D; PMID 20842449]
- CEBPA (CCAAT/enhancer-binding protein alpha) induces transcription of IGF2 [DoRothEA-A, HTRI, HTRIdb, PAZAR, TFactS, TRRUST, DoRothEA confidence A; PMID 7659086]
- CTNNB1 (Catenin beta-1) induces transcription of IGF2 [TFactS; PMID 12154096]
- DDX5 (Probable ATP-dependent RNA helicase DDX5) induces transcription of IGF2 [TRRUST; PMID 20966046]
- FOXJ1 (Forkhead box protein J1) induces transcription of IGF2 [ExTRI, NTNU.Curated; PMID 9096351]
- GLI1 (Transcription activator GLI1) induces transcription of IGF2 [TFactS; PMID 12444557]
- GRHL1 (Grainyhead-like protein 1 homolog) represses transcription of IGF2 [ExTRI, NTNU.Curated; PMID 20134481]
- HDAC5 (Histone deacetylase 5) represses transcription of IGF2 [TRRUST; PMID 19666599]
- JUN (Transcription factor Jun) induces transcription of IGF2 [ExTRI, TFactS; PMID 14508521]
- KHDRBS1 (KH domain-containing, RNA-binding, signal transduction-associated protein 1) induces transcription of IGF2 [TRRUST; PMID 12849008]
- MBD1 (Methyl-CpG-binding domain protein 1) induces transcription of IGF2 [ExTRI, TRRUST, DoRothEA confidence D; PMID 19666599]
- PLAGL2 (Zinc finger protein PLAGL2) induces transcription of IGF2 [TRRUST, DoRothEA confidence D; PMID 11888928]
- RXRA (Retinoic acid receptor RXR-alpha) induces transcription of IGF2 [ExTRI, NTNU.Curated; PMID 21138976]
- SUZ12 (Polycomb protein SUZ12) regulates transcription of IGF2 [ENCODE-proximal, TRRUST; PMID 23962719]
- TFAP2A (Transcription factor AP-2-alpha) induces transcription of IGF2 [ExTRI, NTNU.Curated, RegNetwork, TRED, DoRothEA confidence D; PMID 9771969]
- hsa-miR-615-5p targets the mRNA of IGF2 [miRTarBase; PMID 22819824, 24769899]
- hsa-let-7a targets the mRNA of IGF2 [miRTarBase; PMID 17974952]
- hsa-miR-100 targets the mRNA of IGF2 [miRTarBase; PMID 22926517]
- hsa-miR-125b targets the mRNA of IGF2 [miRTarBase; PMID 21200031]
- hsa-miR-195-3p targets the mRNA of IGF2 [miRTarBase; PMID 33173015]
- hsa-miR-23a* targets the mRNA of IGF2 [miRTarBase; PMID 32323783]
- hsa-miR-4521 targets the mRNA of IGF2 [miRTarBase; PMID 33407516]
- hsa-miR-663b targets the mRNA of IGF2 [miRTarBase; PMID 27895308]
- Small molecules without a cited paper, each acts on IGF2: 123631, 148124, 2187, 36462, 60750, 9854073 [CancerDrugsDB]
- Binding partners, no direction known: CCN3 [HPRD, SPIKE; PMID 10084601, 16189514]; IDE [HINT, HPRD; PMID 1733942, 19896952]; PLXNA1 [HPRD, SPIKE; PMID 10084601, 16189514]; VTN [HPRD, SPIKE; PMID 10342887, 16189514]

Intercellular roles and location: ecm, extracellular, intracellular, ligand, secreted, transmembrane
SIGNOR pathways: Colorectal Carcinoma; GPCR_CRC; GPCR_HCC; Hepatocellular Tumor; Rhabdomyosarcoma
NetPath pathways: Hedgehog
SignaLink pathways: Receptor tyrosine kinase